Tmbim6 (MGI:MGI:99682)
Organism: Mus musculus
Type: Gene Ontology causal activity model

Annotated activities:
- Tmbim6 acts causally upstream of or within intrinsic apoptotic signaling pathway in response to endoplasmic reticulum stress (occurs in fibroblast) [PMID 15304216]
- Tmbim6 acts causally upstream of or within intrinsic apoptotic signaling pathway in response to endoplasmic reticulum stress [PMID 15304216]
- Tmbim6 acts causally upstream of or within negative regulation of calcium ion transport into cytosol [PMID 26582200]
- Tmbim6 acts causally upstream of or within negative regulation of endoplasmic reticulum stress-induced intrinsic apoptotic signaling pathway [PMID 22240901]
- Tmbim6 acts causally upstream of or within intrinsic apoptotic signaling pathway in response to endoplasmic reticulum stress (occurs in hepatocyte) [PMID 15304216]
- Tmbim6 acts causally upstream of or within intrinsic apoptotic signaling pathway in response to endoplasmic reticulum stress (occurs in cerebral cortex neuron) [PMID 15304216]
- Tmbim6 acts causally upstream of or within endoplasmic reticulum calcium ion homeostasis [PMID 22240901]